CcpA regulon
Clostridium novyi NT, RegPrecise 3

Biological process: Carbohydrate metabolism
Effector: HPr, phosphocarrier protein
Regulator family: LacI
Regulator locus tag: NT01CX_0643
Regulog: CcpA - Clostridia-1
Regulator type: Transcription factor
Regulation mode: repressor (activator)
Size: 32 genes in 21 operons
Method: comparative genomics reconstruction; positions are relative to the first gene's start codon

Regulated operons:
Operon yxkH
  Sites: ATAATAAAGATTATAA at -56 (score 4.1); ATTATAAAAATTAATT at -32 (score 4)
  yxkH (NT01CX_1328): Possible polysaccharide deacetylase
Operon NT01CX_0485
  Sites: ATATAAATGATTTAAA at -194 (score 4.4); ATGAAAAAGATAATAT at -74 (score 4.6)
  NT01CX_0485: Methyl-accepting chemotaxis protein
Operon murD
  Site: ATAAAAAAGTTTTTAT at -152 (score 4.6)
  murD (NT01CX_1049): UDP-N-acetylmuramoylalanine--D-glutamate ligase (EC 6.3.2.9)
Operon glpF
  Site: ATACAAACGTTTTCAA at -104 (score 4.2)
  glpF (NT01CX_0609): Glycerol uptake facilitator protein
Operon glpK
  Site: ATGAAAAATAAATTAT at -54 (score 3.9)
  glpK (NT01CX_0608): Glycerol kinase (EC 2.7.1.30)
Operon glpF-glpK
  Site: TATAAAAAGTTATATT at -107 (score 4.2)
  glpF (NT01CX_0606): Glycerol uptake facilitator protein
  glpK (NT01CX_0605): Glycerol kinase (EC 2.7.1.30)
Operon dhaK-dhaM-dhaL
  Site: TATAAAAGGTTTTCAA at -33 (score 4)
  dhaK (NT01CX_0689): Phosphoenolpyruvate-dihydroxyacetone phosphotransferase (EC 2.7.1.121), dihydroxyacetone binding subunit DhaK
  dhaM (NT01CX_0688): Phosphoenolpyruvate-dihydroxyacetone phosphotransferase (EC 2.7.1.121), ADP-binding subunit DhaL
  dhaL (NT01CX_0687): Phosphoenolpyruvate-dihydroxyacetone phosphotransferase (EC 2.7.1.121), subunit DhaM; DHA-specific IIA component
Operon aspC1
  Site: CTGTAAACGTTATTAT at -128 (score 4.1)
  aspC1 (NT01CX_0284): Biosynthetic Aromatic amino acid aminotransferase alpha (EC 2.6.1.57)
Operon cggR-gapC
  Site: TTGATAACTTTTTTTA at -111 (score 4.1)
  cggR (NT01CX_1403): Central glycolytic genes regulator
  gapC (NT01CX_1404): NAD-dependent glyceraldehyde-3-phosphate dehydrogenase (EC 1.2.1.12)
Operon rny
  Site: ATTAAAAAGTTTTTAT at -223 (score 4.7)
  rny (NT01CX_2122): Ribonuclease Y
Operon mepA
  Site: ATTAAATTGTTTTTAT at -96 (score 4.2)
  mepA (NT01CX_2313): Multi antimicrobial extrusion protein (Na(+)/drug antiporter), MATE family
Operon glcA
  Sites: TTTTAAATGTTAATAA at -124 (score 4.1); AAGTAAAAAATTAAAA at -32 (score 4.2)
  glcA (NT01CX_1609): L-lactate permease
Operon NT01CX_1593
  Site: AATAAAAATATTAAAT at -56 (score 4.1)
  NT01CX_1593: Hypothetical protein
Operon cca-tal
  Sites: AAGAAAAATTTTATTT at -131 (score 4.2); TTAAAAATTATATAAT at -30 (score 4)
  cca (NT01CX_0749): tRNA nucleotidyltransferase, CC-adding (EC 2.7.7.21)
  tal (NT01CX_0748): Transaldolase (EC 2.2.1.2)
Operon lrgA-lrgB
  Site: AATAAAATATTTTATT at -140 (score 4.2)
  lrgA (NT01CX_0754): Antiholin-like protein LrgA
  lrgB (NT01CX_0755): LrgA-associated membrane protein LrgB
Operon ccpA
  Site: TTTTAAATGTTTTATA at -61 (score 4.4)
  ccpA (NT01CX_0643): Catabolite control protein A, LacI family
Operon nifJ2
  Site: TTGAAAAAGTGTACAA at -193 (score 4.1)
  nifJ2 (NT01CX_1854): Pyruvate-flavodoxin oxidoreductase (EC 1.2.7.-)
Operon agaY
  Site: TTTAAAAAAATTTTTT at -156 (score 4.2)
  agaY (NT01CX_1380): Tagatose-1,6-bisphosphate aldolase GatY (EC 4.1.2.-)
Operon agaS-nagA-agaY-lacC-galM
  Site: ATAAAAATAATTTTTT at -75 (score 4.1)
  agaS (NT01CX_0292): Galactosamine-6-phosphate isomerase
  nagA (NT01CX_0291): N-acetylglucosamine-6-phosphate deacetylase (EC 3.5.1.25)
  agaY (NT01CX_0290): Tagatose-1,6-bisphosphate aldolase GatY (EC 4.1.2.-)
  lacC (NT01CX_0289): Tagatose-6-phosphate kinase (EC 2.7.1.144)
  galM (NT01CX_0288): Predicted galactose mutarotase
Operon NT01CX_0100-mpg
  Site: TTGAAAATAAATTTAT at -65 (score 4.1)
  NT01CX_0100: Predicted glycogen synthase (EC 2.4.1.11)
  mpg (NT01CX_0099): Mannose-1-phosphate guanylyltransferase (EC 2.7.7.13 ) / Phosphomannomutase (EC 5.4.2.8)
Operon NT01CX_1623
  Site: TTGTTAAAGCTTTAAA at 46 (score 4)
  NT01CX_1623: Conserved hypothetical protein
